Relations of Homo sapiens CRACR2A in Comparative Toxicogenomics Database, through Pathway Commons

CRACR2A is affected by Aflatoxin B2 alpha [PMID 30157460]; Arsenic Trioxide [PMID 25258189]; N(alpha)-methyl-L-tryptophan [PMID 31054353]; aflatoxin B1 [PMID 27153756, 30157460]; all-trans-retinoic acid [PMID 23724009]; aristolochic acid A [PMID 33212167]; benzo[e]pyrene [PMID 30157460]; bisphenol A [PMID 31601247]; butanal [PMID 26079696]; entinostat [PMID 27188386]; ethyl methanesulfonate [PMID 23649840]; formaldehyde [PMID 23649840]; fulvestrant [PMID 31601247]; methapyrilene [PMID 30157460]; methyl methanesulfonate [PMID 23649840]; pentanal [PMID 26079696]; potassium chromate [PMID 22714537]; valproic acid [PMID 29154799].